Regulated entity: SF3B1
Type: protein
Organism: Homo sapiens
Identifier: O75533
Protein name: Splicing factor 3B subunit 1

Curated causal relations that act on it:
CDK2 (Cyclin-dependent kinase 2) up-regulates SF3B1 by phosphorylation at Thr244 (GRAKGSEtPGATPGS), Thr248 (GSETPGAtPGSKIWD); acting in CyclinE/CDK2.
  Evidence (PMID 12105215; Homo sapiens): To map the set of phosphorylation sites in sap155-(223-322) that determine its interaction with nipp1, we have identified phosphorylation sites of cyclin e-cdk2 by the sequencing of proteolytically derived phosphopeptide). Three phosphorylation sites were identified as thr244, thr248, and thr313
  Evidence (PMID 12105215; Homo sapiens): To map the set of phosphorylation sites in sap155-(223-322) that determine its interaction with nipp1, we have identified phosphorylation sites of cyclin e-cdk2 by the sequencing of proteolytically derived phosphopeptides. Three phosphorylation sites were identified as thr244, thr248, and thr313

CyclinE/CDK2 (complex: CCNE2, CDK2) up-regulates SF3B1 by phosphorylation at Thr248 (GSETPGAtPGSKIWD), Thr244 (GRAKGSEtPGATPGS).
  Evidence (PMID 12105215; Homo sapiens): To map the set of phosphorylation sites in sap155-(223-322) that determine its interaction with nipp1, we have identified phosphorylation sites of cyclin e-cdk2 by the sequencing of proteolytically derived phosphopeptides. Three phosphorylation sites were identified as thr244, thr248, and thr313
  Evidence (PMID 12105215; Homo sapiens): To map the set of phosphorylation sites in sap155-(223-322) that determine its interaction with nipp1, we have identified phosphorylation sites of cyclin e-cdk2 by the sequencing of proteolytically derived phosphopeptide). Three phosphorylation sites were identified as thr244, thr248, and thr313

CDK2 (Cyclin-dependent kinase 2) acts, with unknown effect, on SF3B1 by phosphorylation at Thr313 (HGSGWAEtPRTDRGG); acting in CyclinE/CDK2.
  Evidence (PMID 12105215; Homo sapiens): We indeed found that sap155-(223_322) and sap155-(1_491) are excellent substrates for in vitrophosphorylation by cyclin e-cdk2 as well as cyclin b-cdk1

CyclinE/CDK2 (complex: CCNE2, CDK2) acts, with unknown effect, on SF3B1 by phosphorylation at Thr313 (HGSGWAEtPRTDRGG).
  Evidence (PMID 12105215; Homo sapiens): We indeed found that sap155-(223_322) and sap155-(1_491) are excellent substrates for in vitrophosphorylation by cyclin e-cdk2 as well as cyclin b-cdk1

DYRK1A (Dual specificity tyrosine-phosphorylation-regulated kinase 1A) acts, with unknown effect, on SF3B1 by phosphorylation at Thr434 (PARKLTAtPTPLGGM).
  Evidence (PMID 16512921; Homo sapiens, HEK-293 cell): The present data show that the splicing factor sf3b1 is a substrate of the protein kinase dyrk1a and suggest that dyrk1a may be involved in the regulation of pre mrna-splicing. by mass spectrometry and mutational analysis of sf3b1, thr434 was identified as the major phosphorylation site for dyrk1a.